ModelSEED model template for Gram-negative bacteria, version 7. Each reaction is followed by the functional roles that bring it into a model.

ATP + 2 D-Alanine => ADP + Phosphate + H+ + Ala-Ala (rxn00851; conditional)
  requires: D-alanine--D-alanine ligase (EC 6.3.2.4)
ATP + Ala-Ala + UDP-N-acetylmuramoyl-L-alanyl-D-glutamyl-L-lysine => ADP + Phosphate + H+ + UDP-N-acetylmuramoyl-L-alanyl-D-glutamyl-L-lysyl-D-alanyl-D-alanine (rxn03140; conditional)
ATP + L-Lysine + UDP-N-acetylmuramoyl-L-alanyl-D-glutamate => ADP + Phosphate + H+ + UDP-N-acetylmuramoyl-L-alanyl-D-glutamyl-L-lysine (rxn02009; conditional)
  requires: UDP-N-acetylmuramoy-dipeptide--L-lysine ligase (EC 6.3.2.7)
ATP + L-Lysine + UDP-N-acetylmuramoyl-L-alanyl-D-glutamate => ADP + Phosphate + H+ + UDP-N-acetylmuramoyl-L-alanyl-gamma-D-glutamyl-L-lysine (rxn02010; gapfilling)
ATP + Ala-Ala + UDP-N-acetylmuramoyl-L-alanyl-gamma-D-glutamyl-L-lysine => ADP + Phosphate + H+ + UDPMurAc(oyl-L-Ala-D-gamma-Glu-L-Lys-D-Ala-D-Ala) (rxn03141; gapfilling)
  requires: UDP-N-acetylmuramoyl-tripeptide--D-alanyl-D-alanine ligase (EC 6.3.2.10)
Undecaprenylphosphate + UDPMurAc(oyl-L-Ala-D-gamma-Glu-L-Lys-D-Ala-D-Ala) <=> UMP + MurAc(oyl-L-Ala-D-gamma-Glu-L-Lys-D-Ala-D-Ala)-diphospho- undecaprenol (rxn03903; conditional)
  requires: Phospho-N-acetylmuramoyl-pentapeptide-transferase (EC 2.7.8.13)
UDP-N-acetylglucosamine + MurAc(oyl-L-Ala-D-gamma-Glu-L-Lys-D-Ala-D-Ala)-diphospho- undecaprenol <=> UDP + Undecaprenyl-diphospho-N-acetylmuramoyl-(N-acetylglucosamine)-L-alanyl-gamma-D-glutamyl-L-lysyl-D-alanyl-D-alanine (rxn03933; conditional)
  requires: UDP-N-acetylglucosamine--N-acetylmuramyl-(pentapeptide) pyrophosphoryl-undecaprenol N-acetylglucosamine transferase (EC 2.4.1.227)
ATP + NH3 + Undecaprenyl-diphospho-N-acetylmuramoyl-(N-acetylglucosamine)-L-alanyl-gamma-D-glutamyl-L-lysyl-D-alanyl-D-alanine => ADP + Phosphate + H+ + Undecaprenyl-diphospho-N-acetylmuramoyl-(N-acetylglucosamine)-L-alanyl-D-isoglutaminyl-L-lysyl-D-alanyl-D-alanine (rxn03407; conditional)
  requires: Glutamine synthetase type I (EC 6.3.1.2)
ATP + Undecaprenol => ADP + H+ + Undecaprenylphosphate (rxn03900; conditional)
Undecaprenylphosphate + UDP-N-acetylmuramoyl-L-alanyl-D-glutamyl-6-carboxy-L-lysyl-D-alanyl- D-alanine <=> UMP + Undecaprenyl-diphospho-N-acetylmuramoyl-L-alanyl-D-glutamyl-meso-2-6-diaminopimeloyl-D-alanyl-D-alanine (rxn03904; conditional)
  requires: Phospho-N-acetylmuramoyl-pentapeptide-transferase (EC 2.7.8.13)
UDP-N-acetylglucosamine + Undecaprenyl-diphospho-N-acetylmuramoyl-L-alanyl-D-glutamyl-meso-2-6-diaminopimeloyl-D-alanyl-D-alanine <=> UDP + Undecaprenyl-diphospho-N-acetylmuramoyl--N-acetylglucosamine-L-ala-D-glu-meso-2-6-diaminopimeloyl-D-ala-D-ala (rxn03408; conditional)
  requires: UDP-N-acetylglucosamine--N-acetylmuramyl-(pentapeptide) pyrophosphoryl-undecaprenol N-acetylglucosamine transferase (EC 2.4.1.227)
H2O + Bactoprenyl diphosphate => Phosphate + 2 H+ + Undecaprenylphosphate (rxn03901; conditional)
  requires: Undecaprenyl-diphosphatase (EC 3.6.1.27)

The pathway above is Peptidoglycan biosynthesis.